cyanidin 3,7-diglucoside polyacylation biosynthesis

Organisms with evidence: Delphinium grandiflorum
Source: MetaCyc

Reactions in order:
1. cyanidin 3,7-di-O-β-D-glucoside + 1-O-4-hydroxybenzoyl-β-D-glucose => cyanidin 3-O-glucoside-7-O-(6-O-(p-hydroxybenzoyl)-glucoside) + D-glucopyranose (EC 2.3.1.-; RXN-15372)
   enzyme: cyanidin 7-O-glucoside acyltransferase(acyl-glucose dependent) [Delphinium grandiflorum], encoded by SCPL2 (U6C5K7); located in vacuole
2. cyanidin 3-O-glucoside-7-O-(6-O-(p-hydroxybenzoyl)-glucoside) + 1-O-4-hydroxybenzoyl-β-D-glucose => cyanidin 3-O-glucoside-7-O-(6-O-(4-O-(glucosyl)-oxybenzoyl)-glucoside) + 4-hydroxybenzoate + H+ (EC 2.4.1.-; RXN-15373)
   enzyme: cyanidin 7-O-(6-O-(p-hydroxybenzoyl)-glucoside) glucosyltransferase (acyl-glucose dependent) [Delphinium grandiflorum], encoded by AA7BG-GT2 (U6C7C6), AA7BG-GT1 (U6C5K2); located in vacuole
3. cyanidin 3-O-glucoside-7-O-(6-O-(4-O-(glucosyl)-oxybenzoyl)-glucoside) + 1-O-4-hydroxybenzoyl-β-D-glucose => cyanidin 3-O-glucoside-7-O-(6-O-(4-O-(6-O-(p-hydroxybenzoyl)-glucosyl)-oxybenzoyl)-glucoside) + D-glucopyranose (EC 2.3.1.-; RXN-15374)
   enzyme: cyanidin 7-O-(6-O-(4-O-(glucosyl)-oxybenzoyl)-glucoside) acyltransferase (acyl-glucose dependent) [Delphinium grandiflorum], encoded by SCPL2 (U6C5K7); located in vacuole

Genes (3): SCPL2, AA7BG-GT2, AA7BG-GT1

Identifier: PWY-7464
Pathway class: Anthocyanin Biosynthesis
Linked pathways: cyanidin 3,7-di-O-β-D-glucoside -> cyanidin diglucoside biosynthesis (acyl-glucose dependent)
Expected taxonomic range: Magnoliopsida
Expected taxonomic range: Magnoliopsida
